sbno1 (ZFIN:ZDB-GENE-080522-2)
GO-CAM causal activity model. Organism: Danio rerio.

Annotated activities:
- sbno1 acts causally upstream of or within neural plate anterior/posterior regionalization [PMID 21937870]
- sbno1 has protein binding; input rbpja [PMID 20503374]